Increase, Oxidative metabolism
Key event 769, AOP-Wiki

Level of organisation: Cellular
Component: process cellular respiration (GO:0045333), action increased
Upstream events: Increased, Induction of pyruvate dehydrogenase (PDH)
Downstream events: Peptide Oxidation

Part of:
- Inhibition of pyruvate dehydrogenase kinase leading to hepatocellular adenomas and carcinomas (in mouse and rat) (AOP 108, as key event)